GINS1 (GINS complex subunit 1 (Psf1 homolog))
Signalling relations curated in SPIKE. Organism: Homo sapiens.

Member of: RECQ4-MCM (complex); GINS complex (complex)